1,2-didecanoylglycerol
Rodentia, Comparative Toxicogenomics Database, MeSH C044297

Effects on cell and tissue processes:
- [1,2-didecanoylglycerol co-treated with Calcium] results in increased protein kinase C activity, in Brain (PMID 2706741)
